Reaction: H2O + 2,3-Dimethoxy-5-methyl-1,4-benzoquinone + N-Methyl-isopentenyladenine <-> Reduced acceptor + 3-Methylbut-2-enal + 6-Methylaminopurine (SABIO-RK)
MetaNetX Reaction: MNXR132874

Zea mays: cytokinin dehydrogenase (EC 1.5.99.12), CKX1 (Q9T0N8). Source: Catalytic reaction of cytokinin dehydrogenase: preference fro quinones as electron acceptors (PMID 14965342).
  - N-Methyl-isopentenyladenine + 2,3-Dimethoxy-5-methyl-1,4-benzoquinone + H2O => 6-Methylaminopurine + Reduced acceptor + 3-Methylbut-2-enal; rate law Ternary Complex Mechanism; recombinant; pH 6.5, 37 °C; kcat 0.6 s^-1, concentration(2,3-Dimethoxy-5-methyl-1,4-benzoquinone) 0.0005 M, concentration(unknown compound) 4.5e-09 to 7.3e-07 M, concentration(N-Methyl-isopentenyladenine) 0.00015 M